pyruvate fermentation to (R)-lactate (MetaCyc pathway; reactions matched in BKMS-react)

1. (R)-lactate + NAD+ = pyruvate + NADH + H+
   enzyme: L-lactate dehydrogenase (EC 1.1.1.27) [Homo sapiens LDHAL6A, LDHAL6B, LDHA, LDHB, LDHC; Mus musculus Ldha, Ldhb, Ldhc; Bacillus subtilis subsp. subtilis str. 168 ldh]; D-lactate dehydrogenase (EC 1.1.1.28) [Escherichia coli K-12 ldhA]; D-2-hydroxyacid dehydrogenase (NAD+) (EC 1.1.1.345)
   note: natural substrates
   ids: KEGG R00704; MetaCyc DLACTDEHYDROGNAD-RXN; SABIO-RK 155; BRENDA BR29291
Gene names in square brackets are Swiss-Prot proteins with that EC number.